Relations of Homo sapiens dUDP(3-) in Recon X, through Pathway Commons
These relations were computed from reaction records, so a cited paper may support only one of the underlying steps.

dUDP(3-) is produced from UDP(3-) [PMID 14729598]; cytidine [PMID 9923963, 11306702]; dUMP(2-) [PMID 18469, 17999954]; dUTP [PMID 64250, 7050910, 9099850, 9923963, 11306702, 11494055]; thioredoxin dithiol [PMID 14729598]; uridine [PMID 64250, 9923963, 11306702, 11494055].
dUDP(3-) is used to produce ATP(4-) [PMID 18469, 17999954]; cytidine [PMID 9923963, 11306702]; dUMP(2-) [PMID 18469, 17999954]; dUTP [PMID 64250, 7050910, 9099850, 9923963, 11306702, 11494055]; uridine [PMID 64250, 9923963, 11306702, 11494055].
dUDP(3-) reacts with ADP [PMID 17999954]; cytidine 5'-monophosphate(2-) [PMID 9923963, 11306702]; uridine 5'-monophosphate(2-) [PMID 64250, 9923963, 11306702, 11494055].